Reactions of EC class 1.12.98 outside named pathways (BKMS-react)

-  (EC 1.12.98): H2 + dioxygen = H2O
   note: Also known as the Knallgas reaction; natural substrates
   ids: MetaCyc RXN-16420
- coenzyme F420 hydrogenase (EC 1.12.98.1): H2 + thioredoxin = reduced thioredoxin
   note: natural substrates
   ids: BRENDA BS461611
- sulfhydrogenase (EC 1.12.98.4): H2 + (sulfide)n = hydrogen sulfide + (sulfide)n-1
   note: natural substrates, generic, polymer
   ids: BRENDA BR40358
- Methanosarcina-phenazine hydrogenase (EC 1.12.98.3): H2 + 2-(2,3-dihydropentaprenyloxy)phenazine = 2-dihydropentaprenyloxyphenazine
   note: natural substrates
   ids: BRENDA BR40529
- sulfhydrogenase (EC 1.12.98.4): sulfur = H2S
   note: natural substrates
   ids: BRENDA BS370229